BIIB068
Type: synthetic organic

Targets:
- Bruton tyrosine kinase [BTK] (inhibitor, inhibition; pIC50 9.0; human; PMID 32696648)
- Bruton tyrosine kinase [BTK] (inhibitor, inhibition, selective; pKd 9.5; human; PMID 32696648)
- Janus kinase 2 [JAK2] (inhibitor, inhibition; pKd 6.3; human; PMID 32696648)
- mitogen-activated protein kinase kinase kinase 19 [MAP3K19] (inhibitor, inhibition; pKd 6.9; human; PMID 32696648)